Regulated operon: sspM
Species: Bacillus subtilis 168
Database: DBTBS 4.1

Genes
Genes Synonyms Direction Genome position Function COG ID
sspM
+ 2339670..2339774

 

Operon evidence: upstream and downstream genes are transcribed in the opposite direction
Reference: Cabrera-Hernandez A & Setlow P (2000)

Promoters

Binding factor Regulation Location Absolute position Binding seq.(cis-element) Experimental evidence
SigG Promoter -41:+6 2339615..2339661 AAAAATTGTATGATCCTCCTCATTAATGCAAACGATACTTGTGAGGA Cabrera-Hernandez A & Setlow P (2000): PE

Terminator

Terminator sequence Absolute position Position from stop codon Free energy [kcal/mol] Downstream of
CGTAAGAAGCAAGGAATTTCCTTGCTTCTTTATTTTTTCAGCC
     >>>>>>>>>>   <<<<<<<<<<
2339775..2339797
1..23
-17.1
sspM
